The Cadmium Resistance (CadD) Family (TC 2.A.77)
================================================

Transporter Classification Database family. Class 2: Electrochemical Potential-driven Transporters; subclass 2.A: Porters (uniporters, symporters, antiporters). Superfamily: LysE Superfamily. 5 transport systems.

2.A.77.1.1  Cadmium resistance protein CadD encoded on plasmid pRW001 Gram-positive bacteria CadD of Staphylococcus aureus
Substrates: cadmium(2+)
Protein: O05469 - CadD - Staphylococcus aureus - 6 TMS - Cell inner membrane / Multi-pass membrane protein
PMIDs: 10383976
Pfam: PF03596

2.A.77.1.2  Putative quaternary amine transporter, QacF Gram-positive bacteria QacF of Bacillus firmus
Substrates: quaternary ammonium ion
Protein: Q45153 - QacF - Bacillus firmus - 5 TMS - Cell inner membrane / Multi-pass membrane protein
Pfam: PF03596

2.A.77.1.3  CadD
Example: CadD of Lactobacillus fermentum [Firmicutes]
Substrates: cadmium(2+)
Protein: B2GF93 - Transport protein - Lactobacillus fermentum (strain NBRC 3956 / LMG 18251) - 6 TMS

2.A.77.1.4  CadD of 255 aas
Example: CadD of Mycobacterium gilvum [Actinobacteria]
Substrates: cadmium(2+)
Protein: A4TAS9 - Permease cadmium resistance protein-like protein - Mycobacterium gilvum (strain PYR-GCK) - 5 TMS

2.A.77.1.5  CadD of 192 aas
Example: CadD of Natronomonas pharaonis [Euryarchaea]
Substrates: cadmium(2+)
Protein: Q3IPU1 - Transport protein (Probable substrate cadmium) - Natronomonas pharaonis (strain ATCC 35678 / DSM 2160) - 6 TMS